Pathway: coenzyme A biosynthesis
Organism: Bdellovibrio bacteriovorus (strain ATCC 15356 / DSM 50701 / NCIMB 9529 / HD100)

Class: Cofactor biosynthesis

Sub-pathway: CoA from (R)-pantothenate
Step 1 of 5: Type III pantothenate kinase, gene coaX (Bd3564), UniProt Q6MHI0, EC 2.7.1.33
  (R)-pantothenate + ATP = (R)-4'-phosphopantothenate + ADP + H(+) [RHEA:16373]
  Cofactors: NH4(+), K(+)
  Location: Cytoplasm
  Function: Catalyzes the phosphorylation of pantothenate (Pan), the first step in CoA biosynthesis.
  Evidence for the pathway: by sequence model
Step 4 of 5: Phosphopantetheine adenylyltransferase, gene coaD (Bd0623), UniProt Q6MQ60, EC 2.7.7.3
  (R)-4'-phosphopantetheine + ATP + H(+) = 3'-dephospho-CoA + diphosphate [RHEA:19801]
  Cofactors: Mg(2+)
  Location: Cytoplasm
  Function: Reversibly transfers an adenylyl group from ATP to 4'-phosphopantetheine, yielding dephospho-CoA (dPCoA) and pyrophosphate.
  Evidence for the pathway: by sequence model
Step 5 of 5: Dephospho-CoA kinase, gene coaE (Bd3147), UniProt Q6MIK8, EC 2.7.1.24
  3'-dephospho-CoA + ATP = ADP + CoA + H(+) [RHEA:18245]
  Location: Cytoplasm
  Evidence for the pathway: by sequence model
